Fructose-1,6-bisphosphatase 1 (gene FBP1, UniProt Q3SZB7, BMDBP00176)

Organism: Bos taurus
Type: enzyme
EC: 3.1.3.11
General function: Carbohydrate transport and metabolism
Specific function: Catalyzes the hydrolysis of fructose 1,6-bisphosphate to fructose 6-phosphate in the presence of divalent cations, acting as a rate-limiting enzyme in gluconeogenesis. Plays a role in regulating glucose sensing and insulin secretion of pancreatic beta-cells. Appears to modulate glycerol gluconeogenesis in liver. Important regulator of appetite and adiposity; increased expression of the protein in liver after nutrient excess increases circulating satiety hormones and reduces appetite-stimulating neuropeptides and thus seems to provide a feedback mechanism to limit weight gain.

Reactions:
Fructose 1,6-bisphosphate + Water => Fructose 6-phosphate + Hydrogen phosphate

Associated metabolites:
Fructose 6-phosphate; Magnesium; Fructose 1,6-bisphosphate; Phosphate

Pathways:
Carbohydrate biosynthesis; Fructose and Mannose Degradation (SMP0087197); Gluconeogenesis (SMP0087223); Pentose Phosphate Pathway (SMP0087246)